MNXR162808: Efflux of tacrolimus into intestinal lumen by P-gp

Reaction: H(+) [side 1] + ADP [side 1] + tacrolimus [side 2] + phosphate [side 1] = ATP [side 1] + tacrolimus [side 1] + H2O [side 1]
Mass and charge balanced. Transport between compartments.
Compounds:
- H(+) (MNXM1; mnx:PROTON), H, charge 1, SMILES [H+]
- ADP (MNXM40333; chebi:456216), C10H12N5O10P2, charge -3, SMILES NC1=NC=NC2=C1N=CN2[C@@H]1O[C@H](COP(=O)([O-])OP(=O)([O-])[O-])[C@@H](O)[C@H]1O
- tacrolimus (MNXM737805; metacycM:CPD-10016), C44H69NO12, charge 0, SMILES C=CC[C@@H]1/C=C(\C)C[C@H](C)C[C@H](OC)[C@H]2O[C@@](O)(C(=O)C(=O)N3CCCC[C@H]3C(=O)O[C@H](/C(C)=C/C3CC[C@@H](O)[C@H](OC)C3)[C@H](C)[C@@H](O)CC1=O)[C@H](C)C[C@@H]2OC
- phosphate (MNXM9; chebi:43474), HO4P, charge -2, SMILES [H]OP(=O)([O-])[O-]
- ATP (MNXM3; chebi:30616), C10H12N5O13P3, charge -4, SMILES NC1=NC=NC2=C1N=CN2[C@@H]1O[C@H](COP(=O)([O-])OP(=O)([O-])OP(=O)([O-])[O-])[C@@H](O)[C@H]1O
- H2O (WATER; mnx:WATER), H2O, charge 0, SMILES [H]O[H]

The same reaction in each source database:
- BiGG TACRtu (Efflux of tacrolimus into intestinal lumen by P-gp): ADP C10H12N5O10P2 [cytosol] + H+ [cytosol] + Phosphate [cytosol] + Tacrolimus [extracellular] = ATP C10H12N5O13P3 [cytosol] + H2O H2O [cytosol] + Tacrolimus [cytosol]
